A biochemical reaction

[Equation]
ATP + Acetoacetate + CoA <=> AMP + Diphosphate + Acetoacetyl-CoA

[Compounds]
- ATP (C00002, C10H16N5O13P3)
- CoA (C00010, C21H36N7O16P3S)
- Diphosphate (C00013, H4P2O7)
- AMP (C00020, C10H14N5O7P)
- Acetoacetate (C00164, C4H6O3)
- Acetoacetyl-CoA (C00332, C25H40N7O18P3S)

[Substrate-product pairs]
- CoA / Acetoacetyl-CoA (RC00004)
- Acetoacetate / Acetoacetyl-CoA (RC00014)

[Pathways]
- Valine, leucine and isoleucine degradation (map00280)
- Butanoate metabolism (map00650)
- Metabolic pathways (map01100)

This reaction is acetoacetate:CoA ligase (AMP-forming).
KEGG reaction R01357

[Enzymes]
- acetoacetate---CoA ligase (EC 6.2.1.16)

[Orthologs]
- acetoacetyl-CoA synthetase (AACS, acsA, K01907): human AACS

[Cross-references]
- RHEA: 16120
